# TRIP4 (thyroid hormone receptor interactor 4)

Organism: Homo sapiens
Source: CollecTRI2
Regulator class: transcription cofactor
Content: signed links from curated resources and from text mining of abstracts (ExTRI2); counts in brackets are statements of an increase or a decrease

Activated targets (9):
- DDIT4 (DNA damage inducible transcript 4): ExTRI2 (2 up, 0 down); PMID 34648907
- MMP2 (matrix metallopeptidase 2): ExTRI2; PMID 32298598
- HFM1 (helicase for meiosis 1): ExTRI2; PMID 37019967
- AKT1 (AKT serine/threonine kinase 1): ExTRI2; PMID 30905820
- RAD51 (RAD51 recombinase): ExTRI2; PMID 30905820
- HCN1 (hyperpolarization activated cyclic nucleotide gated potassium channel 1): ExTRI2; PMID 24451387
- MMP9 (matrix metallopeptidase 9): ExTRI2 (2 up, 0 down); PMID 32298598, 30905820
- ESR1 (estrogen receptor 1): ExTRI2 (3 up, 0 down); PMID 25219498
- AR (androgen receptor): ExTRI2; PMID 12390891

Targets with no sign in the literature, given a positive sign by the database's default rules (2):
- GATA1 (GATA binding protein 1): ExTRI2; PMID 26544067
- KLF1 (KLF transcription factor 1): ExTRI2; PMID 26544067
